Organism: Homo sapiens

Ligands in cell-cell communication lists:
CCL8 (MCP-2): listed by Kirouac 2010

Receptor: CCR 2/3/5